Pathway figure: Scheme of the effects of AMPAR antagonists on spontaneous seizure activity in epilepsy rats based on a previous  and the present studies
Paper: Src/CK2/PTEN-Mediated GluN2B and CREB Dephosphorylations Regulate the Responsiveness to AMPA Receptor Antagonists in Chronic Epilepsy Rats. Ji-Eun Kim, et al. Int J Mol Sci. 2020 Dec;21(24):9633. PMC7766850, F8
Possible Homo sapiens genes, matched automatically to the figure's text: SRC, PTEN, CDK5

Caption: Scheme of the effects of AMPAR antagonists on spontaneous seizure activity in epilepsy rats based on a previous [] and the present studies. In epilepsy rats, GluN2B Y1472 and CREB phosphorylations may be increased by multiple signaling pathways, such as protein kinase A (PKA), protein kinase C (PKC), and cyclin-dependent kinase 5 (CDK5). In addition, Src-CK2 axis may be inhibited as a compensatory response to the decreased PTEN expression via unknown mechanisms. However, this adaptive response may be insufficient to abrogate the hyper-phosphorylations of GluN2B and CREB. In responders, perampanel and GYKI 52,466 may further decrease Src-CK2 activity, which leads to increased PTEN activity (dephosphorylation) concomitant with its upregulation. Subsequently, the elevated PTEN activity may dephosphorylate GluN2B Y1472 and CREB S133 site that facilitate GRIA1 surface expression, concomitant with downregulation of phosphoinositide 3-kinase (PI3K)/AKT1 signaling pathway. These phenomena are not observed in non-responders and the dipotassium bisperoxovanadium(pic) dihydrate (BpV(pic), a PTEN inhibitor)-treated animals. Therefore, the present study demonstrates that this Src/CK2/PTEN-mediated GluN2B and CREB regulation may be required for the anti-epileptic effects of AMPAR antagonists.
